Paroxetine
Mus musculus, Comparative Toxicogenomics Database, MeSH D017374

Paroxetine results in increased expression of mRNA:
- Bdnf, Vegfa, Vgf (PMID 21301813)
- Hcrtr1, Hcrtr2, Hrh1 (PMID 21157932)

Paroxetine results in increased activity of protein:
- Casp3, Casp8, Casp9 (PMID 28482088)
- Gpt (PMID 36740106)

Paroxetine results in increased expression of protein:
- Bdnf (PMID 21301813)

Paroxetine results in decreased activity of protein:
- Cat (PMID 36740106)

Interactions in context:
- ABCB1 protein results in increased export of Paroxetine (PMID 14550684)
- isoliquiritigenin inhibits the reaction [Paroxetine results in decreased activity of CAT protein] (PMID 36740106)
- Sildenafil Citrate inhibits the reaction [Paroxetine results in decreased activity of CAT protein] (PMID 36740106)
- DBH protein results in increased susceptibility to Paroxetine (PMID 15148402)
- Paroxetine inhibits the reaction [Manganese deficiency results in decreased expression of DDAH1 protein] (PMID 21312047)
- [Paroxetine binds to and results in increased activity of HTR2C protein] which results in increased phosphorylation of and results in increased activity of EGFR protein (PMID 19662385)
- [[Paroxetine binds to and results in increased activity of HTR2C protein] which results in increased phosphorylation of and results in increased activity of EGFR protein] which results in increased phosphorylation of and results in increased activity of MAPK1 protein (PMID 19662385)
- [[Paroxetine binds to and results in increased activity of HTR2C protein] which results in increased phosphorylation of and results in increased activity of EGFR protein] which results in increased phosphorylation of and results in increased activity of MAPK3 protein (PMID 19662385)
- Paroxetine inhibits the reaction [Manganese deficiency results in decreased expression of GLUD1 protein] (PMID 21312047)
- isoliquiritigenin inhibits the reaction [Paroxetine results in increased activity of GPT protein] (PMID 36740106)
- Sildenafil Citrate inhibits the reaction [Paroxetine results in increased activity of GPT protein] (PMID 36740106)
- Paroxetine binds to and results in increased activity of HTR2C protein (PMID 19662385)
- Paroxetine results in decreased activity of [KCNJ3 protein binds to KCNJ6 protein] (PMID 17072103)
- Paroxetine results in decreased activity of [KCNJ6 protein binds to KCNJ5 protein] (PMID 17072103)
- Paroxetine results in decreased activity of [KCNJ6 protein binds to KCNJ6 protein] (PMID 17072103)
- Paroxetine inhibits the reaction [Corticosterone results in decreased expression of SLC6A15 mRNA] (PMID 31344373)
- Paroxetine inhibits the reaction [Manganese deficiency results in increased expression of SOD2 protein] (PMID 21312047)

Effects on cell and tissue processes:
- isoliquiritigenin inhibits the reaction [Paroxetine affects acrosome assembly], in Epididymis, Spermatozoa (PMID 36740106)
- Sildenafil Citrate inhibits the reaction [Paroxetine affects acrosome assembly], in Epididymis, Spermatozoa (PMID 36740106)
- Paroxetine inhibits the reaction [Corticosterone affects adult locomotory behavior] (PMID 31344373)
- isoliquiritigenin inhibits the reaction [Paroxetine results in increased alkaline phosphatase activity], in Serum (PMID 36740106)
- Paroxetine results in increased alkaline phosphatase activity, in Serum (PMID 36740106)
- Sildenafil Citrate inhibits the reaction [Paroxetine results in increased alkaline phosphatase activity], in Serum (PMID 36740106)
- Paroxetine results in increased cardiac muscle cell contraction, in Myocytes, Cardiac, Cells, Cultured (PMID 26032411)
- Paroxetine inhibits the reaction [Corticosterone affects eating behavior] (PMID 31344373)
- Paroxetine inhibits the reaction [INS protein results in increased establishment of protein localization to plasma membrane], in 3T3-L1 Cells (PMID 30591588)
- Paroxetine inhibits the reaction [[INS protein results in increased establishment of protein localization to plasma membrane] which affects the localization of SLC2A4 protein], in 3T3-L1 Cells (PMID 30591588)
- isoliquiritigenin inhibits the reaction [[Paroxetine affects glutathione metabolic process] which results in decreased abundance of Glutathione], in Testis (PMID 36740106)
- isoliquiritigenin inhibits the reaction [[Paroxetine affects glutathione metabolic process] which results in decreased abundance of Glutathione], in Epididymis (PMID 36740106)
- Paroxetine affects glutathione metabolic process, in Testis (PMID 36740106)
- Paroxetine affects glutathione metabolic process, in Epididymis (PMID 36740106)
- [Paroxetine affects glutathione metabolic process] which results in decreased abundance of Glutathione, in Testis (PMID 36740106)
- [Paroxetine affects glutathione metabolic process] which results in decreased abundance of Glutathione, in Epididymis (PMID 36740106)
- Sildenafil Citrate inhibits the reaction [[Paroxetine affects glutathione metabolic process] which results in decreased abundance of Glutathione], in Epididymis (PMID 36740106)
- isoliquiritigenin inhibits the reaction [Paroxetine results in increased inflammatory response], in Epididymis (PMID 36740106)
- Paroxetine results in increased inflammatory response, in Epididymis (PMID 36740106)
- Sildenafil Citrate inhibits the reaction [Paroxetine results in increased inflammatory response], in Epididymis (PMID 36740106)
- Paroxetine results in decreased insulin secretion, in Insulin-Secreting Cells, Cell Line (PMID 28482088)
- isoliquiritigenin inhibits the reaction [Paroxetine results in increased L-aspartate:2-oxoglutarate aminotransferase activity], in Serum (PMID 36740106)
- Paroxetine results in increased L-aspartate:2-oxoglutarate aminotransferase activity, in Serum (PMID 36740106)
- Sildenafil Citrate inhibits the reaction [Paroxetine results in increased L-aspartate:2-oxoglutarate aminotransferase activity], in Serum (PMID 36740106)
- isoliquiritigenin inhibits the reaction [[Paroxetine results in increased lipid oxidation] which results in increased abundance of Malondialdehyde], in Testis (PMID 36740106)
- isoliquiritigenin inhibits the reaction [[Paroxetine results in increased lipid oxidation] which results in increased abundance of Malondialdehyde], in Epididymis (PMID 36740106)
- Paroxetine results in increased lipid oxidation, in Testis (PMID 36740106)
- Paroxetine results in increased lipid oxidation, in Epididymis (PMID 36740106)
- [Paroxetine results in increased lipid oxidation] which results in increased abundance of Malondialdehyde, in Testis (PMID 36740106)
- [Paroxetine results in increased lipid oxidation] which results in increased abundance of Malondialdehyde, in Epididymis (PMID 36740106)
- Sildenafil Citrate inhibits the reaction [[Paroxetine results in increased lipid oxidation] which results in increased abundance of Malondialdehyde], in Testis (PMID 36740106)
- Sildenafil Citrate inhibits the reaction [[Paroxetine results in increased lipid oxidation] which results in increased abundance of Malondialdehyde], in Epididymis (PMID 36740106)
- Paroxetine results in decreased mitochondrial electron transport, NADH to ubiquinone, in Insulin-Secreting Cells, Cell Line, Mitochondria (PMID 28482088)
- Paroxetine results in decreased mitochondrial electron transport, ubiquinol to cytochrome c, in Insulin-Secreting Cells, Cell Line, Mitochondria (PMID 28482088)
- isoliquiritigenin inhibits the reaction [[Paroxetine affects nitric oxide metabolic process] which results in decreased abundance of Nitric Oxide], in Serum (PMID 36740106)
- Paroxetine affects nitric oxide metabolic process, in Serum (PMID 36740106)
- [Paroxetine affects nitric oxide metabolic process] which results in decreased abundance of Nitric Oxide, in Serum (PMID 36740106)
- Sildenafil Citrate inhibits the reaction [[Paroxetine affects nitric oxide metabolic process] which results in decreased abundance of Nitric Oxide], in Serum (PMID 36740106)
- isoliquiritigenin inhibits the reaction [Paroxetine affects spermatogenesis], in Epididymis, Spermatozoa (PMID 36740106)
- Paroxetine affects spermatogenesis, in Epididymis, Spermatozoa (PMID 36740106)
- Sildenafil Citrate inhibits the reaction [Paroxetine affects spermatogenesis], in Epididymis, Spermatozoa (PMID 36740106)
- isoliquiritigenin inhibits the reaction [Paroxetine results in decreased superoxide dismutase activity], in Testis (PMID 36740106)
- isoliquiritigenin inhibits the reaction [Paroxetine results in decreased superoxide dismutase activity], in Epididymis (PMID 36740106)
- Paroxetine results in decreased superoxide dismutase activity, in Testis (PMID 36740106)
- Paroxetine results in decreased superoxide dismutase activity, in Epididymis (PMID 36740106)
- Sildenafil Citrate inhibits the reaction [Paroxetine results in decreased superoxide dismutase activity], in Testis (PMID 36740106)
- Sildenafil Citrate inhibits the reaction [Paroxetine results in decreased superoxide dismutase activity], in Epididymis (PMID 36740106)
- isoliquiritigenin inhibits the reaction [[Paroxetine affects testosterone biosynthetic process] which results in decreased abundance of Testosterone], in Serum (PMID 36740106)
- Paroxetine affects testosterone biosynthetic process, in Serum (PMID 36740106)
- [Paroxetine affects testosterone biosynthetic process] which results in decreased abundance of Testosterone, in Serum (PMID 36740106)
- Sildenafil Citrate inhibits the reaction [[Paroxetine affects testosterone biosynthetic process] which results in decreased abundance of Testosterone], in Serum (PMID 36740106)
